an alpha-D-galactosaminyl-(1->3)-[alpha-L-fucosyl-(1->2)]-beta-D-galactosyl derivative + H2O = D-galactosamine + an alpha-L-fucosyl-(1->2)-beta-D-galactosyl derivative
Rhea reaction RHEA:61568

Left side:
- an alpha-D-galactosaminyl-(1->3)-[alpha-L-fucosyl-(1->2)]-beta-D-galactosyl derivative [α-D-galactosaminyl-(1→3)-[α-L-fucosyl-(1→2)]-β-D-galactosyl derivative(1+)]: CHEBI:144802; formula C18H33NO14R, charge 1; SMILES *O[C@@H]1O[C@H](CO)[C@H](O)[C@H](O[C@H]2O[C@H](CO)[C@H](O)[C@H](O)[C@H]2[NH3+])[C@H]1O[C@@H]1O[C@@H](C)[C@@H](O)[C@@H](O)[C@@H]1O
- H2O [water]: CHEBI:15377; formula H2O, charge 0; SMILES O
Right side:
- D-galactosamine [2-ammonio-2-deoxy-D-galactopyranose]: CHEBI:144817; formula C6H14NO5, charge 1; SMILES [NH3+][C@H]1C(O)O[C@H](CO)[C@H](O)[C@@H]1O
- an alpha-L-fucosyl-(1->2)-beta-D-galactosyl derivative [α-L-fucosyl-(1→2)-β-D-galactoside]: CHEBI:140327; formula C12H21O10R, charge 0; SMILES *O[C@@H]1O[C@H](CO)[C@H](O)[C@H](O)[C@H]1O[C@@H]1O[C@@H](C)[C@@H](O)[C@@H](O)[C@@H]1O
Reaction SMILES (left to right): *O[C@@H]1O[C@H](CO)[C@H](O)[C@H](O[C@H]2O[C@H](CO)[C@H](O)[C@H](O)[C@H]2[NH3+])[C@H]1O[C@@H]1O[C@@H](C)[C@@H](O)[C@@H](O)[C@@H]1O.[H]O[H]>>[NH3+][C@H]1C(O)O[C@H](CO)[C@H](O)[C@@H]1O.*O[C@@H]1O[C@H](CO)[C@H](O)[C@H](O)[C@H]1O[C@@H]1O[C@@H](C)[C@@H](O)[C@@H](O)[C@@H]1O
Status: approved, chemically balanced.

Enzymes curated in Swiss-Prot (1 proteins, 1 organisms):
- Flavonifractor plautii (Fusobacterium plautii): A type blood alpha-D-galactosamine galactosaminidase (P0DTR5; experimental; PMID:31182795)

Literature: PMID:31182795
